iAM_Pf480: Purine and Pyrimidine Biosynthesis
Organism: Plasmodium falciparum 3D7
14 reactions and 14 genes.
The model file names no subsystems; reactions are grouped by the subsystem or pathway that their identifiers have in BiGG, VMH, KEGG or MetaCyc, so a group may be only a fragment of its pathway.

- L-Aspartate + Carbamoyl phosphate -> N-Carbamoyl-L-aspartate + H+ + Phosphate in the cytosol. Aspartate carbamoyltransferase (EC 2.1.3.2), encoded by ATCase.
- (S)-Dihydroorotate + H2O <-> N-Carbamoyl-L-aspartate + H+ in the cytosol. Dihydroorotase (EC 3.5.2.3), encoded by PF3D7_1472900.
- (S)-2-[5-Amino-1-(5-phospho-D-ribosyl)imidazole-4-carboxamido]succinate <-> 5-Amino-1-(5-Phospho-D-ribosyl)imidazole-4-carboxamide + Fumarate in the cytosol. Adenylosuccinate lyase (EC 4.3.2.2), encoded by ADSL.
- N6-(1,2-Dicarboxyethyl)-AMP <-> AMP + Fumarate in the cytosol. Adenylsuccinate lyase (EC 4.3.2.2), encoded by ADSL.
- ATP + L-Glutamine + H2O + UTP -> ADP + CTP + L-Glutamate + 2 H+ + Phosphate in the cytosol. CTP synthase (glutamine) (EC 6.3.4.2), encoded by CTPS.
- H+ + Orotidine 5'-phosphate -> CO2 + UMP in the cytosol. Orotidine-5'-phosphate decarboxylase (EC 4.1.1.23), encoded by OMPDC or OPRT.
- Orotidine 5'-phosphate + Diphosphate <-> Orotate + 5-Phospho-alpha-D-ribose 1-diphosphate in the cytosol. Orotate phosphoribosyltransferase (EC 2.4.2.10), encoded by OPRT or OMPDC.
- 3 5 Cyclic dAMP + H2O -> DAMP + H+ in the cytosol. 3  5  cyclic nucleotide phosphodiesterase (EC 3.1.4.17), encoded by PDEgamma or PDEdelta or PDEbeta or PF3D7_1239000.
- 3 5 Cyclic IMP + H2O -> H+ + IMP in the cytosol. 3  5  cyclic nucleotide phosphodiesterase, encoded by PDEgamma or PDEdelta or PDEbeta or PF3D7_1239000.
- L-Aspartate + GTP + IMP -> N6-(1,2-Dicarboxyethyl)-AMP + GDP + 2 H+ + Phosphate in the cytosol. Adenylosuccinate synthase (EC 6.3.4.4), encoded by ADSS.
- H2O + IMP + NAD+ -> H+ + NADH + Xanthosine 5'-phosphate in the cytosol. IMP dehydrogenase (EC 1.1.1.205), encoded by IMPDH.
- ATP + L-Glutamine + H2O + Xanthosine 5'-phosphate -> AMP + L-Glutamate + GMP + 2 H+ + Diphosphate in the cytosol. GMP synthase (EC 6.3.5.2), encoded by GMPS.
- 3 5 Cyclic CMP + H2O -> CMP + H+ in the cytosol. 3  5  cyclic nucleotide phosphodiesterase, encoded by PDEgamma or PDEdelta or PDEbeta or PF3D7_1239000.
- Alpha-D-Ribose 5-phosphate + Uracil <-> H2O + Pseudouridine 5 phosphate in the cytosol. YUMP synthetase, encoded by CBF5.